Curated chemical-gene interactions, Comparative Toxicogenomics Database
Organism: organism not stated

The compound affects the activity of protein:
- PDGFRB (PMID 17263919)

The compound affects the localization of protein:
- RGS2 (PMID 24229325)

Interactions in context:
- AKR1C1 protein results in decreased susceptibility to the compound (PMID 23165153)
- AKR1C1 protein results in increased metabolism of the compound (PMID 23165153)
- AKR1C3 protein results in decreased susceptibility to the compound (PMID 23165153)
- AKR1C3 protein results in increased metabolism of the compound (PMID 23165153)
- GSTA4 protein results in increased metabolism of the compound (PMID 24353929)
- the compound binds to and results in decreased activity of RGS2 protein (PMID 24229325)
- SOD2 protein inhibits the reaction [the compound results in increased chemical synthesis of Reactive Oxygen Species] (PMID 18805481)

Compound: 4-hydroxy-2-nonenal (MeSH C027576)
